Engineered taxadiene biosynthetic pathway in S
Enhanced production of taxadiene in Saccharomyces cerevisiae. Behnaz Nowrouzi, et al. Microb Cell Fact. 2020;19:200. PMC7607689, F1

Engineered taxadiene biosynthetic pathway in S. cerevisiae. Genes highlighted in red represent native genes which have been overexpressed through the integration of one additional copy. Genes highlighted in blue are exogenous genes which were heterologously expressed. Hydroxymethylglutaryl-CoA synthase (mvaS) and Acetyl-CoA acetyltransferase (mvaE) from Enterococcus faecalis. Geranylgeranyl diphosphate synthase (crtE) from Xanthophyllomyces dendrorhous and Taxadiene synthase (TASY) from Taxus cuspidata

Possible Homo sapiens genes, matched automatically to the figure's text: PTPN5, CTSC, HMGB1, HMGB2, IDI1
